MNXR162974: Metabolism (Formation/Degradation) of ThrGlntyr

Reaction: L-threonine (MNXM142) + L-glutamine (MNXM37) + L-tyrosine (MNXM76) = Threonyl-Glutaminyl-Tyrosine (MNXM744910) + 2 H2O (WATER)
Mass and charge balanced.
Compounds:
- L-threonine (MNXM142; chebi:57926), C4H9NO3, charge 0, SMILES C[C@@H](O)[C@H]([NH3+])C(=O)[O-]
- L-glutamine (MNXM37; chebi:58359), C5H10N2O3, charge 0, SMILES NC(=O)CC[C@H]([NH3+])C(=O)[O-]
- L-tyrosine (MNXM76; chebi:58315), C9H11NO3, charge 0, SMILES [NH3+][C@@H](CC1=CC=C(O)C=C1)C(=O)[O-]
- Threonyl-Glutaminyl-Tyrosine (MNXM744910; biggM:thrglntyr), C18H26N4O7, charge 0, SMILES C[C@@H](O)[C@@H](N)C(=O)N[C@@H](CCC(N)=O)C(=O)N[C@H](CC1=CC=C(O)C=C1)C(=O)O
- H2O (WATER; mnx:WATER), H2O, charge 0, SMILES [H]O[H]

The same reaction in each source database:
- BiGG THRGLNTYRr (Metabolism (Formation/Degradation) of ThrGlntyr): L-Glutamine + L-Threonine + L-Tyrosine = 2 H2O H2O + Threonyl-Glutaminyl-Tyrosine
- VMH THRGLNTYRr: 2 Water + Threonyl-Glutaminyl-Tyrosine => L-glutamine + L-threonine + L-tyrosine
